One subsystem of iAM_Pk459, a genome-scale metabolic model of Plasmodium knowlesi strain H: 4 reactions and 5 genes.
The model file names no subsystems; reactions are grouped by the subsystem or pathway that their identifiers have in BiGG, VMH, KEGG or MetaCyc, so a group may be only a fragment of its pathway.

1. Methylglyoxal synthase, EC 4.2.3.3
   Dihydroxyacetone phosphate => Methylglyoxal + Phosphate  (cytosol)
   Rhea 17939, 17938; KEGG R01016; MetaNetX MNXR101551

2. Lactoylglutathione lyase, EC 4.4.1.5
   Reduced glutathione + Methylglyoxal => (R)-S-Lactoylglutathione  (cytosol)
   Genes: PKNH_0911300
   Rhea 19071, 19072; KEGG R02530; MetaNetX MNXR100355

3. Hydroxyacylglutathione hydrolase, EC 3.1.2.6
   H2O + (R)-S-Lactoylglutathione => Reduced glutathione + H+ + D-Lactate  (cytosol)
   Genes: PKNH_0304400 or PKNH_1305400
   Rhea 25246, 25247; KEGG R01736; MetaNetX MNXR100353

4. D-Lactaldehyde:NAD+ 1-oxidoreductase, EC 1.1.1.79, 1.1.1.78
   H+ + Methylglyoxal + NADH <=> D-Lactaldehyde + NAD+  (cytosol)
   Genes: PKNH_1106700 or PKNH_1349300
   Rhea 24531, 24529; KEGG R02527; MetaNetX MNXR101008

Genes: PKNH_0304400, PKNH_1305400, PKNH_0911300, PKNH_1106700, PKNH_1349300

Subsystem: Methylglyoxal Metabolism